TBC1D17: pathway-derived functional interactions
Reactome functional interaction network. Organism: Homo sapiens.

- TBC1D17 is functionally linked, without direction, to [same complex, shared input] OPTN, RAB8A, RAB8B.